An enzyme

Reaction
* 2 oxidized coenzyme F420 + 2 reduced ferredoxin [iron-sulfur] cluster + CoB + CoM + 2 H+ = 2 reduced coenzyme F420 + 2 oxidized ferredoxin [iron-sulfur] cluster + CoM-S-S-CoB

Reactions in KEGG
* Coenzyme B + Coenzyme M + 2 Coenzyme F420 + 2 Reduced ferredoxin + 2 H+ <=> Coenzyme M 7-mercaptoheptanoylthreonine-phosphate heterodisulfide + 2 Reduced coenzyme F420 + 2 Oxidized ferredoxin (R11928)

Substrates
* oxidized coenzyme F420; reduced ferredoxin [iron-sulfur] cluster; CoB; CoM; H+

Products
* reduced coenzyme F420; oxidized ferredoxin [iron-sulfur] cluster; CoM-S-S-CoB

Pathways
* Methane metabolism (map00680)
* Metabolic pathways (map01100)
* Microbial metabolism in diverse environments (map01120)

This enzyme is coenzyme F420:CoB-CoM heterodisulfide,ferredoxin reductase.
EC 1.8.98.4
Class: Oxidoreductases > Acting on a sulfur group of donors > With other, known, physiological acceptors
Systematic name: CoB,CoM,ferredoxin:coenzyme F420 oxidoreductase
Also called: hdrA2B2C2 (gene names)

Comment
* The enzyme, characterized from the archaeon Methanosarcina acetivorans, catalyses the reduction of CoB-CoM heterodisulfide back to CoB and CoM. The enzyme consists of three components, HdrA, HdrB and HdrC, all of which contain [4Fe-4S] clusters. Electrons enter at HdrA, which also contains FAD, and are transferred via HdrC to the catalytic component, HdrB. During methanogenesis from acetate the enzyme catalyses the activity of EC 1.8.7.3, ferredoxin:CoB-CoM heterodisulfide reductase. However, it can also use electron bifurcation to direct electron pairs from reduced coenzyme F420 towards the reduction of both ferredoxin and CoB-CoM heterodisulfide. This activity is proposed to take place during Fe(III)-dependent anaerobic methane oxidation. cf. EC 1.8.98.5, H2:CoB-CoM heterodisulfide,ferredoxin reductase, EC 1.8.98.6, formate:CoB-CoM heterodisulfide,ferredoxin reductase, and EC 1.8.98.1, dihydromethanophenazine:CoB-CoM heterodisulfide reductase.

Orthologs
* heterodisulfide reductase subunit A2 (hdrA2, K03388)
* heterodisulfide reductase subunit B2 (hdrB2, K03389)
* heterodisulfide reductase subunit C2 (hdrC2, K03390)

History
* EC 1.8.98.4 created 2017

References
* Yan Z et al. A Ferredoxin- and F420H2-Dependent, Electron-Bifurcating, Heterodisulfide Reductase with Homologs in the Domains Bacteria and Archaea. mBio 8:e02285-16 (2017) PMID:28174314
